AT3G15830, phosphatidic acid phosphatase-related protein (Arabidopsis thaliana)

Lipid-related gene in the LIPID MAPS Proteome Database (LMP010781). Gene ID 820826. UniProt Q9LVZ6.

Alternate names: phosphatidic acid phosphatase-related protein
EC Number: 2.7.8.-
Function: Functions as phosphatidylcholine:diacylglycerol cholinephosphotransferase that catalyzes the transfer of the phosphocholine headgroup from phosphatidylcholine (PC) to diacylglycerol, a major reaction for the transfer of 18:1 into phosphatidylcholine for desaturation and also for the reverse transfer of 18:2 and 18:3 into the triacylglycerols synthesis pathway. {ECO:0000250}.
Similarity: Belongs to the phosphatidylcholine:diacylglycerol cholinephosphotransferase family. {ECO:0000305}.
Subcellular Location: Membrane {ECO:0000305}; Multi-pass membrane protein {ECO:0000305}.
GO function: diacylglycerol cholinephosphotransferase activity (ISS)
GO process: CDP-choline pathway (ISS); phosphatidylcholine metabolic process (ISS)
GO component: integral component of membrane (IEA)